Uncharacterized protein YNR048W (CRF1, YNR048W, UniProt P53740)

Organism: Saccharomyces cerevisiae S288C
General function: phospholipid translocation

Pathways:
Lysolipid incorporation into ER (PW002532); Lysolipid incorporation into ER PC(10:0/10:0) (PW002780); Lysolipid incorporation into ER PC(14:0/14:0) (PW002783); Lysolipid incorporation into ER PC(16:0/16:0) (PW002784); Lysolipid incorporation into ER PC(16:1(11Z)/16:1(11Z)) (PW002786)

Gene Ontology:
Function: phospholipid translocation; integral component of membrane; trans-Golgi network